Organism: Pseudomonas aeruginosa PAO1
Location: Cytoplasmic Membrane
Specific function: GTP binding, GTPase activity

Protein: GTP-binding protein LepA (lepA, PA0767)